Koduru2022 - Lactobacillus plantarum JDM1 (BioModels MODEL2210190007): Terpenoid compounds metabolism
Organism: Lactiplantibacillus plantarum JDM1
29 reactions and 18 genes.

- CoA + (R)-Mevalonate + 2 NADP+ <=> 2 H+ + Hydroxymethylglutaryl-CoA + 2 NADPH in the cytosol. Hydroxymethylglutaryl CoA reductase (EC 1.1.1.34), encoded by COBRAProtein391.
- CoA + H+ + Hydroxymethylglutaryl-CoA <=> Acetoacetyl-CoA + Acetyl-CoA + H2O in the cytosol. Hydroxymethylglutaryl CoA synthase (EC 4.1.3.5), encoded by COBRAProtein392.
- 2 Acetyl-CoA => Acetoacetyl-CoA + CoA in the cytosol. acetyl-CoA C-acetyltransferase (EC 2.3.1.9), no gene assigned.
- Chorismate <=> Isochorismate in the cytosol. isochorismate synthase (EC 5.4.99.6), no gene assigned.
- 2-Oxoglutarate + Isochorismate => CO2 + 2-succinyl-6-hydroxy-2,4-cyclohexadiene in the cytosol. 2-succinyl-6-hydroxy-2,4-cyclohexadiene 1-carboxylate synthase (EC 2.2.1.9), no gene assigned.
- 2-succinyl-6-hydroxy-2,4-cyclohexadiene => 2 Succinyl 6 hydroxy 2 4 cyclohexadiene 1 carboxylate + Pyruvate in the cytosol. 2-succinyl-6-hydroxy-2,4-cyclohexadiene-1-carboxylate synthase (EC 4.2.99.20), no gene assigned.
- 2 Succinyl 6 hydroxy 2 4 cyclohexadiene 1 carboxylate => H2O + o_Succinylbenzoate in the cytosol. O succinylbenzoate CoA synthase (EC 4.2.1.113), no gene assigned.
- ATP + CoA + o_Succinylbenzoate => AMP + Diphosphate + O Succinylbenzoyl CoA in the cytosol. o succinylbenzoate CoA ligase (EC 6.2.1.26), no gene assigned.
- O Succinylbenzoyl CoA => CoA + 1,4-Dihydroxy-2-naphthoate in the cytosol. naphthoate synthase (EC 4.1.3.36), no gene assigned.
- 1,4-Dihydroxy-2-naphthoate + NAD+ + all-trans-Octaprenyl diphosphate => 2-Demethylmenaquinone 8 + CO2 + NADH + Diphosphate in the cytosol. 1 4 dihydroxy 2 naphthoate octaprenyltransferase (EC 2.5.1.74), encoded by COBRAProtein224 or COBRAProtein225.
- 2-Demethylmenaquinone 8 + S-Adenosyl-L-methionine => S-Adenosyl-L-homocysteine + H+ + Menaquinone 8 in the cytosol. ubiquinone/menaquinone biosynthesis methyltransferase (EC 2.1.1.163), encoded by COBRAProtein93.
- 1,4-Dihydroxy-2-naphthoate + all trans Heptaprenyl diphosphate + NAD+ => 2-Demethylmenaquinone-7 + CO2 + NADH + Diphosphate in the cytosol. DHNAOT1 (EC 2.5.1.74), encoded by COBRAProtein224 or COBRAProtein225.
- 2-Demethylmenaquinone-7 + S-Adenosyl-L-methionine => S-Adenosyl-L-homocysteine + H+ + Menaquinone 7 in the cytosol. S adenosylmethione2 demethylmenaquinone methyltransferase (EC 2.1.1.163), encoded by COBRAProtein93.
- ATP + (R)-Mevalonate => (R)-5-Phosphomevalonate + ADP + H+ in the cytosol. mevalonate kinase (EC 2.7.1.36), encoded by COBRAProtein481.
- (R)-5-Phosphomevalonate + ATP => (R)-5-Diphosphomevalonate + ADP in the cytosol. phosphomevalonate kinase (EC 2.7.4.2), encoded by COBRAProtein598.
- (R)-5-Diphosphomevalonate + ATP => ADP + CO2 + Isopentenyl diphosphate + Phosphate in the cytosol. diphosphomevalonate decarboxylase (EC 4.1.1.33), encoded by COBRAProtein238.
- Dimethylallyl diphosphate + Isopentenyl diphosphate => Geranyl diphosphate + Diphosphate in the cytosol. dimethylallyltranstransferase (EC 2.5.1.1), encoded by COBRAProtein235.
- Geranyl diphosphate + Isopentenyl diphosphate => Farnesyl diphosphate + Diphosphate in the cytosol. geranyltranstransferase (EC 2.5.1.10), encoded by COBRAProtein235.
- Farnesyl diphosphate + 8 Isopentenyl diphosphate => 8 Diphosphate + Undecaprenyl diphosphate in the cytosol. Undecaprenyl diphosphate synthase (EC 2.5.1.31), encoded by COBRAProtein728 and COBRAProtein729 and COBRAProtein730 and COBRAProtein532.
- Farnesyl diphosphate + Isopentenyl diphosphate => Geranylgeranyl diphosphate + Diphosphate in the cytosol. geranylgeranyl diphosphate synthase (EC 2.5.1.29), encoded by COBRAProtein532 or COBRAProtein225.
- Farnesyl diphosphate + 4 Isopentenyl diphosphate => all trans Heptaprenyl diphosphate + 4 Diphosphate in the cytosol. prenyl transferase (EC 2.5.1.29), encoded by COBRAProtein532 or COBRAProtein225.
- Farnesyl diphosphate + Isopentenyl diphosphate => Diphosphate + Trans,trans,cis-Geranylgeranyl diphosphate in the cytosol. Farnesyl diphosphate Isopentenyl diphosphate farnesyl cistransferase (EC 2.5.1.1), encoded by COBRAProtein730.
- Isopentenyl diphosphate <=> Dimethylallyl diphosphate in the cytosol. isopentenyl-diphosphate D-isomerase (EC 5.3.3.2), encoded by COBRAProtein420.
- geranylgeranyl diphosphate synthase + 5 Isopentenyl diphosphate => all-trans-Octaprenyl diphosphate + 5 Diphosphate in the cytosol. geranylgeranyl diphosphate synthase (EC 2.5.1.90), encoded by COBRAProtein532 or COBRAProtein225.
- 1.5 O2 + Protoporphyrinogen_IX => 3 H2O + Protoporphyrin in the cytosol. protoporphyrinogen oxidase (aerobic) (EC 1.3.3.4), encoded by COBRAProtein608.
- Fe2+ + Protoporphyrin => 2 H+ + Protoheme in the cytosol. Ferrochelatase (EC 4.99.1.1), encoded by COBRAProtein257.
- Adenosyl cobyrinate diamide + 4 ATP + 4 L-Glutamine + 4 H2O <=> Adenosyl-cobyric acid + 4 ADP + 4 L-Glutamate + 4 H+ + 4 Phosphate in the cytosol. Adenosylcobyric acid synthase (glutamine-hydrolysing) (EC 6.3.5.10), encoded by COBRAProtein746.
- CoA + (R)-Mevalonate + 2 NAD+ => 2 H+ + Hydroxymethylglutaryl-CoA + 2 NADH in the cytosol. (R)-Mevalonate:NAD+ oxidoreductase (CoA-acetylating) (EC 1.1.1.88), encoded by COBRAProtein391.
- 2 geranylgeranyl diphosphate synthase + H+ + NADPH <=> NADP+ + 2 Diphosphate + Squalene in the cytosol. Squalene synthase (EC 2.5.1.21), encoded by COBRAProtein822.